fomesafen
Mus musculus, Comparative Toxicogenomics Database, MeSH C088563

Fomesafen results in increased expression of mRNA:
- Abcd3, Acot1, Acox1, Cyp4a10 (PMID 22539621)
- Alas1 (PMID 12758057)

Fomesafen results in decreased activity of protein:
- Urod (PMID 12758057)
